Reaction catalysed:
- (2E,6E,10E)-geranylgeranyl diphosphate = lydicene + diphosphate
Rhea reactions: (2E,6E,10E)-geranylgeranyl diphosphate = lydicene + diphosphate (RHEA:75183)
Cofactors recorded on its proteins: Mg(2+) (1)
Pathways recorded on its proteins:
- Secondary metabolite biosynthesis; terpenoid biosynthesis (1)

Swiss-Prot proteins (1 in 1 organisms):
- Streptomyces lydicus: stlTC (P0DYA5)

This is EC 4.2.3.210, lydicene synthase.
Class: Lyases (EC 4.-.-.-) > Carbon-oxygen lyases (EC 4.2.-.-) > Acting on phosphates (EC 4.2.3.-)
Comments:
- Requires Mg(2+).
- Characterized from the bacterium Streptomyces lydicus.
